CellML model, repository ModelEngineering/ExplorerSB: Na/Ca Exchange in Models for Pancreatic Beta-Cells

Publication: PMID 10388739

This CellML model represents Model I from the published paper. The CellML matches the published equations and the model runs in OpenCell and COR but it does not replicate the published results.
ABSTRACT: In the presence of an insulinotropic glucose concentration, beta-cells, in intact pancreatic islets, exhibit periodic bursting electrical activity consisting of an alternation of active and silent phases. The fraction of time spent in the active phase over a period is called the plateau fraction and is correlated with the rate of insulin release. However, the mechanisms that regulate the plateau fraction remain unclear. In this paper we investigate the possible role of the plasma membrane Na+/Ca2+ exchange of the beta-cell in controlling the plateau fraction. We have extended different single-cell models to incorporate this Ca2+-activated electrogenic Ca2+ transporter. We find that the Na+/Ca2+ exchange can provide a physiological mechanism to increase the plateau fraction as the glucose concentration is raised. In addition, we show theoretically that the Na+/Ca2+ exchanger is a key regulator of the cytoplasmic calcium concentration in clusters of heterogeneous cells with gap-junctional electrical coupling.
The original paper reference is cited below:
Effect of Na/Ca Exchange on Plateau Fraction and [Ca2+]i in Models for Bursting in Pancreatic Beta-Cells, David Gall and Isabella Susa, 1999, Biophysical Journal, 77, 45-53. PubMed ID: 10388739

Component membrane
  values: V = -76 millivolt, Cm = 5310 femtoF
  d(V)/dtime = (-(i_K + i_Ca + i_K_Ca + i_Na_Ca)) / Cm
Component rapidly_activating_K_current
  values: V_K = -75 millivolt, g_K = 2500 picoS
  i_K = g_K * n * (V - V_K)
Component rapidly_activating_K_current_n_gate
  values: n = 0.1, lamda = 1.6, V_n = -15 millivolt, S_n = 5.6 millivolt, a = 65 millivolt, b = 20 millivolt, c = 6 millisecond, V_ = -75 millivolt
  d(n)/dtime = lamda * (n_infinity - n) / tau_n
  n_infinity = 1 / (1 + exp((V_n - V) / S_n))
  tau_n = c / (exp((V - V_) / a) + exp((V_ - V) / b))
Component calcium_current
  values: V_Ca = 110 millivolt, g_Ca = 1400 picoS
  i_Ca = g_Ca * m_infinity * h * (V - V_Ca)
Component calcium_current_m_gate
  values: V_m = 4 millivolt, S_m = 14 millivolt
  m_infinity = 1 / (1 + exp((V_m - V) / S_m))
Component calcium_current_h_gate
  values: V_h = -10 millivolt, S_h = -10 millivolt
  h = 1 / (1 + exp((V_h - V) / S_h))
Component calcium_activated_K_current
  values: g_K_Ca = 30000 picoS, K_d = 100 micromolar
  i_K_Ca = g_K_Ca * Ca_i / (K_d + Ca_i) * (V - V_K)
Component Na_Ca_exchanger_current
  values: g_Na_Ca = 234 picoS, K_1_2 = 1.5 micromolar, RT_F = 26.54 millivolt, nH = 5
  i_Na_Ca = g_Na_Ca * Ca_i^nH / (K_1_2^nH + Ca_i^nH) * (V - V_Na_Ca)
  V_Na_Ca = RT_F * 3 * ln(Na_o / Na_i - ln(Ca_o / Ca_i))
Component ionic_concentrations
  values: Ca_i = 0.52 micromolar, Ca_o = 2600 micromolar, Na_i = 10 millimolar, Na_o = 140 millimolar, f = 0.001, k_Ca = 0.03 per millisecond, alpha = 4.5055e-06 mole per microlitre coulomb
  d(Ca_i)/dtime = f * ((-alpha) * (i_Ca - 2 * i_Na_Ca) - k_Ca * Ca_i)